iCstr1116FB23 (BioModels MODEL2304270004): Arginine and proline metabolism
Organism: Corynebacterium striatum
21 reactions and 7 genes.

- 4-Aminobutanal + H2O + NADP+ <-> 4-Aminobutanoate + 2 H+ + NADPH in the default. 4-Aminobutyraldehyde:NAD+ oxidoreductase (EC 1.2.1.3), encoded by I6I73_08100 or I6I73_09120. Rhea 30803, 30804; KEGG R01986; MetaNetX MNXR94991.
- 4-Aminobutanal + H2O + NAD+ -> 4-Aminobutanoate + 2 H+ + NADH in the default. Aminobutyraldehyde dehydrogenase (EC 1.2.1.-, 1.2.1.19, 1.2.1.3), encoded by I6I73_08100 or I6I73_09120. Rhea 19105, 19106; KEGG R02549; MetaNetX MNXR95191.
- L-Arginine + H2O -> L Ornithine + Urea in the default. Arginase (EC 3.5.3.1), no gene assigned. Rhea 20569, 20570; KEGG R00551; MetaNetX MNXR95945.
- L-Arginine + Pyruvate <-> 2-Oxoarginine + L-Alanine in the default. L Arginine pyruvate transaminase (EC 2.6.1.84), no gene assigned. Rhea 13833, 13834; KEGG R08197; MetaNetX MNXR96038.
- Acetyl-CoA + Putrescine -> N Acetylputrescine + CoA + H+ in the default. Putrescine acetyltransferase (EC 2.3.1.57), no gene assigned. Rhea 25181, 25182; KEGG R01154; MetaNetX MNXR103335.
- N Acetylputrescine + H2O + O2 -> Hydrogen peroxide + N4 Acetylaminobutanal + Ammonium in the default. N acetylputrescine oxygen oxireductase  deaminating (EC 1.4.3.4), encoded by I6I73_04345. KEGG R04025; MetaNetX MNXR95900.
- H2O + N4 Acetylaminobutanal + NAD+ -> 4 Acetamidobutanoate + 2 H+ + NADH in the default. N4 AcetylaminobutanalNAD oxidoreductase (EC 1.2.1.3), encoded by I6I73_08100 or I6I73_09120. Rhea 31231, 31232; KEGG R05050; MetaNetX MNXR101805.
- 4 Acetamidobutanoate + H2O -> 4-Aminobutanoate + Acetate in the default. 4 acetamidobutyrate deacetylase (EC 3.5.1.63), no gene assigned. Rhea 15897, 15898; KEGG R01987; MetaNetX MNXR95134.
- L 4 Hydroxyglutamate semialdehyde + H2O + NAD+ <-> L erythro 4 Hydroxyglutamate + 2 H+ + NADH in the default. 4HGLSD (EC 1.2.1.88), encoded by I6I73_09075. Rhea 31243, 31244; KEGG R05051; MetaNetX MNXR95015.
- L-Glutamate 5-semialdehyde -> 1-Pyrroline-5-carboxylate + H2O + H+ in the default. L-glutamate 5-semialdehyde dehydratase (spontaneous), spontaneous (no gene). Rhea 28234, 28235; KEGG R03314; MetaNetX MNXR99897.
- 1-Pyrroline-5-carboxylate + 2 H2O + NAD+ -> L-Glutamate + H+ + NADH in the default. 1-pyrroline-5-carboxylate dehydrogenase (EC 1.2.1.88, 1.5.1.12), encoded by I6I73_09075. Rhea 16417, 16418; KEGG R00707; MetaNetX MNXR102301.
- ATP + L-Glutamate -> ADP + L-Glutamate 5-phosphate in the default. Glutamate 5-kinase (EC 2.7.2.11), encoded by I6I73_10750. Rhea 14877, 14878; KEGG R00239; MetaNetX MNXR100277.
- L-Glutamate 5-phosphate + H+ + NADPH -> L-Glutamate 5-semialdehyde + NADP+ + Phosphate in the default. Glutamate-5-semialdehyde dehydrogenase (EC 1.2.1.41), encoded by I6I73_10780. Rhea 19541, 19542; KEGG R03313; MetaNetX MNXR99896.
- L-Glutamate 5-semialdehyde + H2O + NAD+ -> L-Glutamate + 2 H+ + NADH in the default. PUTA3 (EC 1.2.1.88, 1.5.1.12), encoded by I6I73_09075. Rhea 30235, 30236; KEGG R00245; MetaNetX MNXR103352.
- 1-Pyrroline-5-carboxylate + 2 H+ + NADPH -> NADP+ + L-Proline in the default. Pyrroline-5-carboxylate reductase (EC 1.5.1.2), encoded by I6I73_06140. Rhea 14109, 14110; KEGG R01251; MetaNetX MNXR102302.
- FAD + L-Proline -> 1-Pyrroline-5-carboxylate + FADH2 + 3 H+ in the default. Proline dehydrogenase (EC 1.5.-.-, 1.5.99.8), encoded by I6I73_09075. Rhea 26124, 26125; KEGG R10507; MetaNetX MNXR103187.
- 1-Pyrroline-5-carboxylate + 2 H+ + NADH -> NAD+ + L-Proline in the default. Pyrroline-5-carboxylate reductase(nadh) (EC 1.5.1.2, 1.5.99.8), encoded by I6I73_06140. Rhea 14105, 14106; KEGG R01248; MetaNetX MNXR102303.
- L 1 Pyrroline 3 hydroxy 5 carboxylate + 2 H+ + NADPH <-> Trans 4 Hydroxy L proline + NADP+ in the default. L hydroxyproline reductase  NADP (EC 1.5.1.12, 1.5.1.2), no gene assigned. KEGG R03293; MetaNetX MNXR100699.
- Trans 4 Hydroxy L proline + NAD+ <-> L 1 Pyrroline 3 hydroxy 5 carboxylate + 2 H+ + NADH in the default. Trans-4-Hydroxy-L-proline:NAD+ 5-oxidoreductase Arginine and proline metabolism EC:1.5.1.2 (EC 1.5.1.12), encoded by I6I73_09075. KEGG R03291; MetaNetX MNXR100698.
- L 1 Pyrroline 3 hydroxy 5 carboxylate + 2 H2O + NAD+ -> L erythro 4 Hydroxyglutamate + H+ + NADH in the default. L-1-pyrroline-3-hydroxy-5-carboxylate dehydrogenase (EC 1.2.1.88, 1.5.1.12), encoded by I6I73_09075. Rhea 31155, 31156; KEGG R04444; MetaNetX MNXR102616.
- L 1 Pyrroline 3 hydroxy 5 carboxylate + H2O + H+ <-> L 4 Hydroxyglutamate semialdehyde in the default. PHCHGS, no gene assigned. KEGG R04443; MetaNetX MNXR102617.